ERK2 activation
Signed pathway graph from Reactome. Organism: Homo sapiens.
Genes (2): MAP2K2, MAPK1

ATP activates or gives rise to (+) phospho-ERK-2:MEK2; ADP
phospho-ERK-2 dimer is a complex of MAPK1
phospho-ERK-2 dimer activates or gives rise to (+) phospho-ERK-2 dimer
MEK2:ERK-2 is a complex of MAPK1, MAP2K2
MEK2:ERK-2 activates or gives rise to (+) phospho-ERK-2:MEK2; ADP